Mediating oxidative stress enhances Alpha-ionone biosynthesis and strain robustness during process scaling up
Mediating oxidative stress enhances α-ionone biosynthesis and strain robustness during process scaling up. Ching-Ning Huang, et al. Microb Cell Fact. 2022;21:246. PMC9686065, F1

The metabolic pathway and the proposed scheme illustrating how CCD1 overexpression affects α-ionone production by oxidative stress. (i) The pathway with low oxidative stress, namely strain AI_0000. (ii) The pathway with high oxidative stress, namely strain AI_2211. (iii) The pathway with low oxidative stress due to H2O2 elimination by AhpC/F, namely strain AI_2218
